Reactions and enzymes of one metabolic pathway
1. sn-glycerol 1-phosphate + NADP+ = glycerone phosphate + NADPH + H+
   enzyme: glycerol 2-dehydrogenase (NADP+) (EC 1.1.1.156) [Saccharomyces cerevisiae S288C GCY1]; indole-3-acetaldehyde reductase (NADPH) (EC 1.1.1.191); alcohol dehydrogenase (NADP+) (EC 1.1.1.2) [Homo sapiens AKR1A1, AKR7A3; Mus musculus Akr1a1; Saccharomyces cerevisiae S288C ADH6, ADH7, YPR1; Escherichia coli K-12 ahr, dkgA, dkgB, gpr, yahK, yeaE, yqhD]; aldose reductase (EC 1.1.1.21) [Homo sapiens AKR1B1; Mus musculus Akr1b7, Akr1b8, Akr1b1; Saccharomyces cerevisiae S288C GRE3]; sn-glycerol-1-phosphate dehydrogenase (EC 1.1.1.261) [Bacillus subtilis subsp. subtilis str. 168 egsA]; glucose-6-phosphate dehydrogenase (NADP+) (EC 1.1.1.49) [Homo sapiens G6PD; Mus musculus G6pdx, G6pd2; Saccharomyces cerevisiae S288C ZWF1; Escherichia coli K-12 zwf; Arabidopsis thaliana G6PD1, G6PD2, G6PD3, G6PD5, G6PD6; Bacillus subtilis subsp. subtilis str. 168 zwf]; glycerol-3-phosphate dehydrogenase (NAD+) (EC 1.1.1.8) [Homo sapiens GPD1L, GPD1; Mus musculus Gpd1l, Gpd1; Saccharomyces cerevisiae S288C GPD1, GPD2; Arabidopsis thaliana DHAPRD, GLY1, At3g07690, GPDHC1]; glycerol-3-phosphate dehydrogenase [NAD(P)+] (EC 1.1.1.94) [Escherichia coli K-12 gpsA; Bacillus subtilis subsp. subtilis str. 168 gpsA]; trans-1,2-dihydrobenzene-1,2-diol dehydrogenase (EC 1.3.1.20) [Homo sapiens AKR1C1, AKR1C2, DHDH; Mus musculus Dhdh]
   note: NAD+ (see R00842); see NADH (R05679); natural substrates
   ids: KEGG R00844,R05680; MetaCyc 1.1.1.261-RXN,GLYC3PDEHYDROGBIOSYN-RXN; SABIO-RK 1184,5276; BRENDA BR22612,BR29350
2. sn-glycerol 1-phosphate + NAD+ = glycerone phosphate + NADH + H+
   enzyme: alcohol dehydrogenase (EC 1.1.1.1) [Homo sapiens ADH1A, ADH1B, ADH1C, ADH6, ADH7, ADH5; Mus musculus Adh1, Adh7, Adh5; Saccharomyces cerevisiae S288C ADH1, ADH2, ADH3, ADH4, ADH5, SFA1; Escherichia coli K-12 yiaY, adhE, adhP, eutG, frmA; Arabidopsis thaliana ADH1, At1g22430, At1g22440, At1g32780, At1g64710, At4g22110, At5g24760, At5g42250, ADH2]; sn-glycerol-1-phosphate dehydrogenase (EC 1.1.1.261) [Bacillus subtilis subsp. subtilis str. 168 egsA]; glycerol-3-phosphate dehydrogenase (NAD+) (EC 1.1.1.8) [Homo sapiens GPD1L, GPD1; Mus musculus Gpd1l, Gpd1; Saccharomyces cerevisiae S288C GPD1, GPD2; Arabidopsis thaliana DHAPRD, GLY1, At3g07690, GPDHC1]; glycerol-3-phosphate dehydrogenase [NAD(P)+] (EC 1.1.1.94) [Escherichia coli K-12 gpsA; Bacillus subtilis subsp. subtilis str. 168 gpsA]; glycerol-3-phosphate dehydrogenase (EC 1.1.5.3) [Homo sapiens GPD2; Mus musculus Gpd2; Saccharomyces cerevisiae S288C GUT2; Escherichia coli K-12 glpA, glpB, glpD; Arabidopsis thaliana SDP6; Bacillus subtilis subsp. subtilis str. 168 glpD]
   note: NADP+ (ec 1.1.1.94, see R00844); see R05680 (NADPH); natural substrates
   ids: KEGG R00842,R05679; MetaCyc 1.1.1.261-RXN_WOP,1.1.1.8-RXN,GLYC3PDEHYDROGBIOSYN-RXN_WOP; SABIO-RK 1183,5275; BRENDA BR22612_WOP,BR29339,BS373321
3. geranylgeranyl diphosphate + sn-glycerol 1-phosphate = diphosphate + 3-(O-geranylgeranyl)-sn-glycerol 1-phosphate
   enzyme: phosphoglycerol geranylgeranyltransferase (EC 2.5.1.41)
   note: natural substrates
   ids: KEGG R04158; MetaCyc 2.5.1.41-RXN; BRENDA BR47545
4. geranylgeranyl diphosphate + 3-(O-geranylgeranyl)-sn-glycerol 1-phosphate = diphosphate + 2,3-bis-(O-geranylgeranyl)-sn-glycerol 1-phosphate
   enzyme: geranylgeranylglycerol-phosphate geranylgeranyltransferase (EC 2.5.1.42)
   note: natural substrates
   ids: KEGG R04520; MetaCyc 2.5.1.42-RXN; BRENDA BR47546,BS355325
5. CTP + 2,3-bis-(O-geranylgeranyl)-sn-glycerol 1-phosphate = diphosphate + CDP-2,3-bis-(O-geranylgeranyl)-sn-glycerol
   enzyme: CDP-2,3-bis-(O-geranylgeranyl)-sn-glycerol synthase (EC 2.7.7.67)
   note: natural substrates
   ids: KEGG R08966; MetaCyc RXN-9995; BRENDA BR48395,BS430074
6. 2,3-bis-O-phytanyl-sn-glycerol 1-phosphate + CTP + H+ = CDP-2,3-bis-O-phytanyl-sn-glycerol + diphosphate
   enzyme: CDP-2,3-bis-(O-geranylgeranyl)-sn-glycerol synthase (EC 2.7.7.67)
   note: natural substrates
   ids: MetaCyc RXN-14400
7. 2,3-bis-O-phytanyl-sn-glycerol 1-phosphate + oxidized ferredoxin [iron-sulfur] cluster = 2,3-bis-O-geranylgeranyl-sn-glycerol 1-phosphate + reduced ferredoxin [iron-sulfur] cluster + H+
   enzyme: 2,3-bis-O-geranylgeranyl-sn-glycero-phospholipid reductase (EC 1.3.7.11)
   note: natural substrates, generic, protein
   ids: MetaCyc RXN-14399
Gene names in square brackets are Swiss-Prot proteins with that EC number.

Pathway: C20,20 CDP-archaeol biosynthesis (MetaCyc pathway; reactions matched in BKMS-react)